A KEGG ortholog group

## Functional classification
  KEGG Orthology (KO) > Brite Hierarchies > Protein families: genetic information processing > Membrane trafficking
  Enzymes > 2. Transferases > 2.3  Acyltransferases > 2.3.1  Transferring groups other than aminoacyl groups > 2.3.1.225  protein S-acyltransferase
  Membrane trafficking > SNARE > SNARE associated proteins > Palmitoyltransferases

The ortholog described above: palmitoyltransferase ZDHHC3/7/25
KEGG ortholog K20029
Symbol: ZDHHC3_7_25
EC: 2.3.1.225

## Genes in model organisms
  Homo sapiens (human): ZDHHC3, ZDHHC7
  Mus musculus (house mouse): Zdhhc7, Zdhhc3, Zdhhc25
  Drosophila melanogaster (fruit fly): Dnz1, CG8314
  Caenorhabditis elegans (nematode): dhhc-7, dhhc-3
  Arabidopsis thaliana (thale cress): AT3G09320, AT5G04270
  Rattus norvegicus (rat): Zdhhc7, Zdhhc25, Zdhhc3
  Danio rerio (zebrafish): zgc:77880, zdhhc7, zdhhc3a, zdhhc3b
  Oryza sativa japonica (Japanese rice): 4327508, 4331158, 4338999

## Cross-references
  COG: COG5273
  GO: 0019706
  TC: 9.B.37.2

## References
  Ohno Y et al. Analysis of substrate specificity of human DHHC protein acyltransferases using a yeast expression system. Mol Biol Cell 23:4543-51 (2012) doi:10.1091/mbc.E12-05-0336
  Pedram A et al. DHHC-7 and -21 are palmitoylacyltransferases for sex steroid receptors. Mol Biol Cell 23:188-99 (2012) doi:10.1091/mbc.E11-07-0638
  Fukata M et al. Identification of PSD-95 palmitoylating enzymes. Neuron 44:987-96 (2004) doi:10.1016/j.neuron.2004.12.005
